# Triosephosphate isomerase (tpiA, PA4748); also called TIM, Triose-phosphate isomerase

Organism: Pseudomonas aeruginosa PAO1
Location: Cytoplasm (Probable)
General function: Involved in catalytic activity
Specific function: D-glyceraldehyde 3-phosphate = glycerone phosphate

## Pathways
Carbon fixation in photosynthetic organisms (pae00710); Fructose and mannose metabolism (pae00051); Glycolysis / Gluconeogenesis (pae00010); Inositol phosphate metabolism (pae00562); Metabolic pathways (pae01100); Microbial metabolism in diverse environments (pae01120)

## Metabolites
D-Glyceraldehyde 3-phosphate; Dihydroxyacetone phosphate

## Gene Ontology
Function: catalytic activity; intramolecular oxidoreductase activity; intramolecular oxidoreductase activity, interconverting aldoses and ketoses; isomerase activity; triose-phosphate isomerase activity
Process: metabolic process